Curated chemical-gene interactions, Comparative Toxicogenomics Database
Organism: Rattus norvegicus

The compound results in decreased expression of mRNA:
- Gdnf, Ngf (PMID 29588162)
- Agtr2 (PMID 18522901)

The compound results in decreased expression of protein:
- Gfap, Th (PMID 29588162)

The compound results in increased expression of mRNA:
- Il1b, Tnf (PMID 29588162)

The compound results in increased expression of protein:
- Il1b, Tnf (PMID 29588162)

The compound results in increased activity of protein:
- Casp3 (PMID 21427056)

Interactions in context:
- [the compound co-treated with Dicumarol] results in increased activity of CASP3 protein (PMID 21427056)
- [the compound co-treated with Dicumarol] affects the localization of CYCS protein (PMID 21427056)
- NQO1 protein affects the susceptibility to the compound (PMID 20849151)

Effects on cell and tissue processes:
- [the compound co-treated with Dicumarol] results in increased positive regulation of autophagosome assembly, in Substantia Nigra, Cell Line (PMID 21427056)
- [the compound co-treated with Dicumarol] results in increased positive regulation of cell death, in Substantia Nigra, Cell Line (PMID 21427056)
- the compound results in increased positive regulation of cell death, in Substantia Nigra, Cell Line (PMID 21427056, 25634539)
- the compound results in increased positive regulation of cell death, in Mesencephalon (PMID 29588162)
- NQO1 protein affects the reaction [SNCA protein promotes the reaction [the compound results in increased positive regulation of cell death]], in Substantia Nigra, Cell Line (PMID 25634539)
- Sirolimus inhibits the reaction [[the compound co-treated with Dicumarol] results in increased positive regulation of cell death], in Substantia Nigra, Cell Line (PMID 21427056)
- Sirolimus inhibits the reaction [the compound results in increased positive regulation of cell death], in Substantia Nigra, Cell Line (PMID 21427056)
- SNCA protein promotes the reaction [the compound results in increased positive regulation of cell death], in Substantia Nigra, Cell Line (PMID 25634539)
- Vinblastine promotes the reaction [[the compound co-treated with Dicumarol] results in increased positive regulation of cell death], in Substantia Nigra, Cell Line (PMID 21427056)
- Vinblastine promotes the reaction [the compound results in increased positive regulation of cell death], in Substantia Nigra, Cell Line (PMID 21427056)
- the compound results in increased positive regulation of microglial cell activation, in Mesencephalon (PMID 29588162)
- [the compound co-treated with Dicumarol] affects regulation of cell shape, in Substantia Nigra, Cell Line (PMID 21427056)
- [the compound co-treated with Dicumarol] affects regulation of mitochondrial membrane potential, in Substantia Nigra, Cell Line (PMID 21427056)

Compound: aminochrome 1 (MeSH C091584)
